Relations of Homo sapiens SNX10 in Comparative Toxicogenomics Database, through Pathway Commons
Gene-to-gene relations here were derived automatically, often by joining two papers through a shared chemical. They need not mean that one gene acts on the other.

SNX10 has its expression controlled by PIK3CA [PMID 20453058].
SNX10 is affected by 2-palmitoylglycerol [PMID 37199045]; 5-aza-2'-deoxycytidine [PMID 19194470]; Enterolactone [PMID 19167446]; N(alpha)-methyl-L-tryptophan [PMID 31054353]; Resveratrol [PMID 19167446, 23557933]; S-(1,2-dichlorovinyl)-L-cysteine [PMID 35811015]; aflatoxin B1 [PMID 30157460]; all-trans-retinoic acid [PMID 23724009, 33167477]; aristolochic acid A [PMID 33212167]; belinostat [PMID 27188386]; bisphenol A [PMID 31601247]; cadmium atom [PMID 23369406]; cisplatin [PMID 27594783]; cobalt dichloride [PMID 19376846, 24386269]; coumestrol [PMID 19167446]; cyclosporin A [PMID 25562108, 27989131]; dicrotophos [PMID 28302478]; doxorubicin [PMID 29803840]; entinostat [PMID 27188386]; fulvestrant [PMID 31601247]; kojic acid [PMID 16595896]; lead(0) [PMID 28903495]; lipopolysaccharide [PMID 35811015]; nickel atom [PMID 25583101]; nickel sulfate [PMID 22714537].
SNX10 is affected by paracetamol [PMID 21420995, 33387578]; perfluorooctane-1-sulfonic acid [PMID 27153767]; potassium chromate [PMID 22714537]; progesterone [PMID 21540246]; temozolomide [PMID 31758290]; thapsigargin [PMID 22378314]; trichostatin A [PMID 24935251]; triclosan [PMID 30510588]; tunicamycin [PMID 22378314]; valproic acid [PMID 20546886, 23179753, 24935251, 25979313, 27188386, 29154799].